Correlation analysis of the hypoxic transcriptome and metabolome data
Metabolic Reprogramming in the Opportunistic Yeast Candida albicans in Response to Hypoxia. Anaïs Burgain, et al. mSphere. 2020 Jan-Feb;5(1):e00913-19. PMC7045390, F6

Correlation analysis of the hypoxic transcriptome and metabolome data. The different altered oxygen-sensitive metabolic routes and the dynamic of transcripts that were significantly altered during the corresponding time points are summarized. (A to N) Differential expression of metabolic genes associated with glycolysis (A), amino acid biosynthesis (histidine [B] serine [D], glycine and cysteine [G], valine [I], leucine, tryptophan, and phenylalanine [J]; aspartate, asparagine, methionine, threonine, and isoleucine [L], and glutamine, glutamate, proline, arginine, and lysine [N]), the pentose phosphate pathway (C), lipids (glycerolipids [E], sphingolipids [F], ergosterol [K]), chitin synthesis (H), and the TCA cycle (M) are shown as clustergrams. Upregulated and downregulated genes are indicated by red and blue, respectively. The 10- to 60-min transcriptional data were extracted from a study by Sellam et al. (). The full list of differentially expressed transcripts at 180 min of hypoxia is available in . Aa, amino acid.

Candidate Homo sapiens genes, from OCR of the figure and alias matching: TAL1, PGM2, TPI1, PGK1, ENO1, PSD2, DPP3, UAP1, AAT1, ACO1, ACO2, MDH1, IDH1, IDH2, ARG1
